Organism: Homo sapiens
Source: TRRUST v2
Content: regulatory links found by sentence-based text mining and checked by hand

Activated targets (1):
- NR1D1 (nuclear receptor subfamily 1 group D member 1): PMID 22024429

Repressed targets (1):
- NPSR1 (neuropeptide S receptor 1): PMID 23565190

Targets, direction not stated (3):
- APOA5 (apolipoprotein A5): PMID 16448983
- E2F1 (E2F transcription factor 1): PMID 24891616
- TUBA1B (tubulin alpha 1b): PMID 23029400

Transcription factor: RORA (RAR related orphan receptor A)
